Metapneumovirus cell entry
Avian Metapneumovirus: Virology, Epidemiology, and Insights from a Comparative Analysis with Human Metapneumovirus—A Review. Jason S. Hatfield, et al. Biomolecules. 2026 Mar;16(3). PMC13023521, F3

Metapneumovirus cell entry. Replication is initiated through attachment to host cell surface molecules, including heparan sulfate proteoglycans (HSPGs), C-type lectins (DC-SIGN and L-SIGN), and RGD-binding integrins. The viral G protein mediates initial attachment by engaging negatively charged HSPGs, while the F protein enhances attachment and triggers membrane fusion through conformational rearrangements and interactions with integrins such as αVβ1, αVβ5, and αVβ8. Following attachment, hMPV can enter cells either by direct fusion at the plasma membrane (as seen above) or by endocytosis with subsequent fusion within endosomal compartments, depending on the cell type and entry pathway. In monocyte-derived dendritic cells, macropinocytosis is the primary route of entry for hMPV, it can additionally exploit DC-SIGN-mediated endocytosis as an alternative pathway for entry and infection. Fusion releases the viral genome into the cytoplasm, where it serves as a template for transcription and replication by the viral polymerase complex. Newly synthesized genomes associate with nucleocapsid proteins (N, P, L, and M2) and the matrix protein (M), while the F, G, and SH glycoproteins are processed through the endoplasmic reticulum and Golgi apparatus prior to assembly and budding. Host antiviral restriction factors, including IFITM proteins and cytosolic RNA sensors such as RIG-I and MDA5, act at early stages to limit viral entry and replication, while other host factors like toll-like receptors (TLR) and transmembrane protease serine 2 (TMPRSS2) have been shown to further facilitate hMPV infection and evasion of the host immune system. Figure reproduced from [76]. Licensed under the Creative Commons Attribution License (CC BY); high-resolution image generously provided by the authors

Automatic matches of the figure's words to Homo sapiens gene names (unchecked): HSPG2, SDC2, ITGA1, ITGA10, ITGA11, ITGA2, ITGA2B, ITGA3, ITGA4, ITGA5, ITGA6, ITGA7, ITGA8, ITGA9, ITGAD, ITGAE, ITGAL, ITGAM, ITGAV, ITGAX, ITGB1, ITGB2, ITGB3, ITGB4, ITGB5, ITGB6, ITGB7, ITGB8, ITGBL1, TMPRSS2, CD209, CLEC4M, TLR1, TLR2, TLR3, TLR4, TLR5, TLR6, TLR7, TLR8, TLR9, TLR10, IFIH1, RIGI, IFITM1, IFITM2, IFITM3, IFITM5, IFITM10
